# cysteate racemase
KEGG ortholog K29289
Symbol: cuyB
EC: 5.1.1.26

Reactions catalysed:
* L-Cysteate <=> D-Cysteate (R13701)

Pathways:
* Cysteine and methionine metabolism (map00270)
* Metabolic pathways (map01100)
